MNXR112174: (Z)-4-hydroxyphenylacetaldehyde-oxime,NADPH:oxygen oxidoreductase (adding cysteine)

Reaction: (Z)-(4-hydroxyphenyl)acetaldehyde oxime (MNXM1370908) + H(+) (MNXM1) + O2 (MNXM735438) + L-cysteine (MNXM738068) + NADPH (MNXM738702) = NADP(+) (MNXM5) + S-(Hydroxyphenylacetothiohydroximoyl)-L-cysteine (MNXM7750) + 2 H2O (WATER)
Mass and charge balanced.
Compounds:
- (Z)-(4-hydroxyphenyl)acetaldehyde oxime (MNXM1370908; chebi:15667), C8H9NO2, charge 0, SMILES O/N=C\CC1=CC=C(O)C=C1
- H(+) (MNXM1; mnx:PROTON), H, charge 1, SMILES [H+]
- O2 (MNXM735438; chebi:15379), O2, charge 0, SMILES O=O
- L-cysteine (MNXM738068; chebi:35235), C3H7NO2S, charge 0, SMILES [NH3+][C@@H](CS)C(=O)[O-]
- NADPH (MNXM738702; chebi:57783), C21H26N7O17P3, charge -4, SMILES NC(=O)C1=CN([C@@H]2O[C@H](COP(=O)([O-])OP(=O)([O-])OC[C@H]3O[C@@H](N4C=NC5=C4N=CN=C5N)[C@H](OP(=O)([O-])[O-])[C@@H]3O)[C@@H](O)[C@H]2O)C=CC1
- NADP(+) (MNXM5; chebi:58349), C21H25N7O17P3, charge -3, SMILES NC(=O)C1=CC=C[N+]([C@@H]2O[C@H](COP(=O)([O-])OP(=O)([O-])OC[C@H]3O[C@@H](N4C=NC5=C4N=CN=C5N)[C@H](OP(=O)([O-])[O-])[C@@H]3O)[C@@H](O)[C@H]2O)=C1
- S-(Hydroxyphenylacetothiohydroximoyl)-L-cysteine (MNXM7750; chebi:80980), C11H14N2O4S, charge 0, SMILES N[C@@H](CS/C(CC1=CC=C(O)C=C1)=N\O)C(=O)O
- H2O (WATER; mnx:WATER), H2O, charge 0, SMILES [H]O[H]
EC numbers: 1.14.-.-

The same reaction in each source database:
- KEGG R08659 ((Z)-4-hydroxyphenylacetaldehyde-oxime,NADPH:oxygen oxidoreductase (adding cysteine)): (Z)-4-Hydroxyphenylacetaldehyde oxime + Oxygen + NADPH + L-Cysteine + H+ <=> S-(Hydroxyphenylacetothiohydroximoyl)-L-cysteine + NADP+ + 2 H2O
- ModelSEED rxn14331 ((Z)-4-hydroxyphenylacetaldehyde-oxime,NADPH:oxygen oxidoreductase (adding cysteine); (Z)-4-hydroxyphenylacetaldehyde-oxime,NADPH:oxygen oxidoreductase(adding cysteine); R08659): NADPH + O2 + H+ + L-Cysteine + (Z)-4-Hydroxyphenylacetaldehyde-oxime = 2 H2O + NADP + S-(Hydroxyphenylacetothiohydroximoyl)-L-cysteine
